Pathway figure: ALTERATION OF AKT ACTIVITY INCREASES CHEMOTHERAPEUTIC DRUG AND HORMONAL RESISTANCE IN BREAST CANCER YET CONFERS AN ACHILLES HEEL BY SENSITIZATION TO TARGETED THERAPY
Paper: ALTERATION OF AKT ACTIVITY INCREASES CHEMOTHERAPEUTIC DRUG AND HORMONAL RESISTANCE IN BREAST CANCER YET CONFERS AN ACHILLES HEEL BY SENSITIZATION TO TARGETED THERAPY. James A. McCubrey, et al. Adv Enzyme Regul. ;48:113-135. PMC2583357, F1
Text mining of the figure suggests these Homo sapiens genes: TSC2, PTEN, ILK, SRC, TSC1, RHEB, MTOR, BAD, RAI1, EIF4E, JUN, FOS

Caption: The PI3K/PTEN/Akt/mTOR and Raf/MEK/ERK PI3K/PTEN/Akt/mTOR and pathways are regulated by upstream growth factor and mitogen receptors as well as Ras and various kinases. Many kinases serve to phosphorylate S/T and Y residues on Raf and S/T residues on Akt. Some of the Raf phosphorylation events serve to enhance its activity (shown by a black P in a white circle) whereas others serve to inhibit its activity (shown by a white P in a black circle. Moreover there are phosphatases such as PP2A, PTEN, SHIP and PHLPP, which remove phosphates on certain regulatory residues on Raf, MEK, ERK, PtdIns(3,4,5)P3 and Akt as well as other signaling molecules. The PI3K/Akt pathway is also activated after receptor ligation. Akt and ERK have many downstream targets which serve to regulate cell growth and apoptosis. Some of the downstream transcription factors regulated by these pathways are indicated in diamond shaped outlines.
